Candidate Homo sapiens genes, from OCR of the figure and alias matching: JAK2, STAT3, ROCK2, IRF4, LPA, RHOA, JAK3, FOXP3
Candidate Mus musculus genes, from OCR of the figure and alias matching: Jak2, Stat3, Rock2, Csf1, Irf4, Pdgfa, Rhoa, Jak3, Foxp3

Caption: A) During pro-inflammatory immune response, ROCK2 specifically interacts with phosphorylated STAT3. ROCK2 activity is required for the formation of the JAK2/STAT3 complex in Th17 and Tfh cells. Therefore, ROCK2 inhibition results in decreased activation of STAT3 and other Th17/Tfh transcription factors, including IRF4, RORγT and Bcl6, triggering the significant downregulation of both Th17 and Tfh cells. In addition, selective ROCK2 inhibition promotes interaction of ROCK2 with JAK3, leading to the increased phosphorylation of STAT5, the upregulation of Treg cells and the restoration of immune homeostasis. B) Extracellular mediators, such as LPA, thrombin and TGF-β, as well as mechanotransduction forces, activate the RhoA/ROCK signaling pathway and its numerous downstream substrates. This results in the polymerization of G-actin to F-actin and the formation of contractile fibers. ROCK-induced actin polymerization frees the transcription factor MRTF, which is normally sequestered in cytoplasm, to translocate to the nucleus and initiate transcription of several profibrotic genes, including collagen, α-SMA, CTGF and TGF-β, resulting in changes to the cellular structure and an increase in tissue stiffness. C) ROCK2 promotes the secretion of pro-inflammatory cytokines IL-17 and IL-21 via STAT3 phosphorylation, consequently leading to the imbalanced activation of B cells and monocytes/macrophages, which results in the excessive production of autoantibodies and the secretion of profibrotic factors, respectively. The pro-inflammatory milieu downregulates the number and function of immunosuppressive Treg cells to sustain the chronic inflammation. In addition, ROCK2 facilitates MRTF-mediated transcription and increased expression of smooth muscle actin and CTGF, stimulating the differentiation of fibroblasts into myofibroblasts and the increased production of collagen, which promote the development of fibrosis in target organs. Thus, ROCK2 is integral in the cross-talk between the inflammatory and the fibrotic processes driving the pathology of cGVHD.α-SMA, alpha smooth muscle actin; Bcl6, B-cell lymphoma 6; cGVHD, chronic graft-versus-host disease; CSF-1, colony-stimulating factor-1; CTGF, connective tissue growth factor; Foxp3, forkhead box P3; IgG, immunoglobulin G; IL-10, interleukin 10; IL-17, interleukin 17; IL-21, interleukin 21; IRF4, interferon regulatory factor 4; JAK2, Janus-associated kinase 2; JAK3, Janus-associated kinase 3; LPA, lysophosphatidic acid; MRTF, myocardin-related transcription factor; PDGF-α, platelet-derived growth factor α; ROCK2, rho-associated coiled-coil-containing protein kinase-2; RORγt, retinoic-acid-receptor-related orphan nuclear receptor γ; STAT3, signal transducer and activator of transcription 3; STAT5, signal transducer and activator of transcription 5; Tfh, follicular helper T [cell]; TGF-β, transforming growth factor β; Th17, type 17 helper T [cell]; Treg, regulatory T [cell].
Paper: ROCK2, a Critical Regulator of Immune Modulation and Fibrosis Has Emerged as a Therapeutic Target in Chronic Graft-versus-Host Disease. Alexandra Zanin-Zhorov, et al. Clin Immunol. ;230:108823-108823. PMC8456981, F1
Pathway figure: ROCK2 controls the balance between pro-inflammatory and Treg cell subsets, regulates cytoskeletal dynamics and profibrotic gene expression and drives both chronic inflammation and fibrosis in cGVHD
